MNXR183433: NDP-alpha-D-glucose:D-glucose 1-alpha-D-glucosyltransferase

Reaction: D-glucose (MNXM1364061) + an NDP-alpha-D-glucose (MNXM741132) = alpha,alpha-trehalose (MNXM1364185) + NDP (MNXM735704)
Not balanced or not checked.
Compounds:
- D-glucose (MNXM1364061; chebi:4167), C6H12O6, charge 0, SMILES OC[C@H]1OC(O)[C@H](O)[C@@H](O)[C@@H]1O
- an NDP-alpha-D-glucose (MNXM741132; chebi:76533), C11H19O15P2*, charge -2, SMILES [*][C@@H]1O[C@H](COP(=O)([O-])OP(=O)([O-])O[C@H]2O[C@H](CO)[C@@H](O)[C@H](O)[C@H]2O)[C@@H](O)[C@H]1O
- alpha,alpha-trehalose (MNXM1364185; chebi:16551), C12H22O11, charge 0, SMILES OC[C@H]1O[C@H](O[C@H]2O[C@H](CO)[C@@H](O)[C@H](O)[C@H]2O)[C@H](O)[C@@H](O)[C@@H]1O
- NDP (MNXM735704; seedM:cpd00354), C5H9O10P2*, charge -2, SMILES [*][C@@H]1O[C@H](COP(=O)([O-])OP(=O)([O-])O)[C@@H](O)[C@H]1O

The same reaction in each source database:
- ModelSEED rxn40301 (NDP-alpha-D-glucose:D-glucose 1-alpha-D-glucosyltransferase): D-Glucose + NDP-glucose = NDP + TRHL
